# Acexamic acid
KEGG drug group DG02045

## Members
- D07074  Acexamic acid (INN)
- D07558  Zinc acexamate
- D07559  Sodium acexamate
